V-raf murine sarcoma 3611 viral oncogene homolog (gene ARAF, UniProt Q5BIM4, BMDBP01169)

Organism: Bos taurus
Type: enzyme
General function: Involved in ATP binding

Associated metabolites
ADP